# D-xylose transport system permease protein
KEGG ortholog K10544
Symbol: xylH

Pathways
* ABC transporters (map02010)

Functional classification
* KEGG Orthology (KO) > Brite Hierarchies > Protein families: signaling and cellular processes > Transporters
* Transporters > ABC transporters, prokaryotic type > Saccharide, polyol, and lipid transporters > D-Xylose transporter

Genes in model organisms
* Escherichia coli K-12 MG1655: xylH

Cross-references
* COG: COG4214
* TC: 3.A.1.2.4 3.A.1.2.24 3.A.1.2.26

References
* Sumiya M et al. Molecular genetics of a receptor protein for D-xylose, encoded by the gene xylF, in Escherichia coli. Receptors Channels 3:117-28 (1995) PMID:8581399
* Song S and Park C. Utilization of D-ribose through D-xylose transporter. FEMS Microbiol Lett 163:255-61 (1998) PMID:9673030
